Caption: Schematic diagram for Pdots promoting the PHB production of RH16 [2]. The yellow wavy arrow represents light irradiation (hν). Vertical black arrows indicate electron transitions and transfer pathways. The black curved arrows illustrate the redox cycle of coupled with the Calvin Cycle. Copyright 2022 ACS Publications. All rights reserved
Paper: Photovoltaic Microorganism Hybrid Systems for Enhanced Polyhydroxybutyrate Synthesis Through Material Design and Energy Mass Transfer Mechanisms. Jingyi Teng, et al. Materials (Basel). 2026 Jan;19(1). PMC12786739, F9
Pathway figure: Schematic diagram for Pdots promoting the PHB production of RH16
